# ccpB regulon

Organism: Bacillus subtilis 168
Source: CoryneRegNet 7

Targets (2):
Operon starting at BSU_40050
  - gntR (BSU_40050), transcriptional regulator (GntR-gluconate): experimental (DBTBS), PMID 9457849
Operon starting at BSU_17600
  - xylA (BSU_17600), xylose isomerase: experimental (DBTBS), PMID 2454911, 9457849

Regulator gene: BSU_40870, transcriptional repressor of carbon supply (LacI family)
